A glycan

[Properties]
  Mass: 1695.6 (Asn)
  Composition: (Gal)1 (GlcNAc)3 (LFuc)1 (Man)3 (Neu5Ac)1 (Asn)1

This glycan is (Gal)1 (GlcNAc)3 (LFuc)1 (Man)3 (Neu5Ac)1 (Asn)1.
KEGG glycan G04280

[Cross-references]
  CCSD
  GlyTouCan: G30109UP
  JCGGDB: JCGG-STR012028
